Key Role of the WNT/Beta-Catenin Pathway in Metabolic Reprogramming in Cancers under Normoxic Conditions
The Key Role of the WNT/β-Catenin Pathway in Metabolic Reprogramming in Cancers under Normoxic Conditions. Alexandre Vallée, et al. Cancers (Basel). 2021 Nov;13(21):5557. PMC8582658, F5

Interplay between the WNT/β-catenin pathway, aerobic glycolysis and glutaminolysis. c-Myc has been observed to play a role in the activation of genes involved in glutamine metabolism, including the glutamine transporter ASCT2 (or SLC1A1) and glutaminase []. Moreover, β-catenin can control glutamine metabolism and glutaminolysis by directly acting on c-Myc []. Aerobic glycolysis, directly modulated by the WNT/β-catenin pathway stimulates the different receptors of the glycose pathway and activates the MCT (monocarboxylate transporters) to translocate the lactate over the cell. The process of glutaminolysis, indirectly activated by the aerobic glycolysis and β-catenin signaling leads to the down-production of ROS, which in turn activates the β-catenin. Abbreviations: MCT: monocarboxylate transporter, Glut-1: glucose transporter 1, ASCT2: glutamine transporter 2, ROS: reactive oxygen species.

Candidate Homo sapiens genes, from OCR of the figure and alias matching: LRP6, LRP5, CTNNB1, APC
Candidate Mus musculus genes, from OCR of the figure and alias matching: Lrp6, Lrp5, Ctnnb1, Apc, Myc
